Target: CDX2
Organism: Homo sapiens
Identifier: Q99626
Protein name: Homeobox protein CDX-2

Regulation collected from pathway and interaction resources:
CDK2 (Cyclin-dependent kinase 2) inhibits (majority of sources) or activates CDX2 [HPRD, HPRD-phos, NetworKIN, PhosphoPoint, PhosphoSite, SIGNOR, Wang, iPTMnet; PMID 16027724, 17570479]
FOXM1 (Forkhead box protein M1) acts on CDX2 [SPIKE; PMID 15082532, 9032290]
GSK3B (Glycogen synthase kinase-3 beta) acts on CDX2 [HPRD, NetworKIN, PhosphoPoint, PhosphoSite, SIGNOR, iPTMnet; PMID 16027724, 17570479]
MAPK14 (Mitogen-activated protein kinase 14) inhibits CDX2 [HPRD, NetworKIN, PhosphoPoint, PhosphoSite, SIGNOR, iPTMnet; PMID 16027724, 17570479]
MAPK1 (Mitogen-activated protein kinase 1) acts on CDX2 [HPRD, PhosphoPoint; PMID 16027724]
PDHX (Pyruvate dehydrogenase protein X component, mitochondrial) inhibits CDX2 [SIGNOR; PMID 12783165]
Signalling regulators without a cited paper, each activates CDX2: VIL1 [Wang]
NFKB1 complex induces transcription of CDX2 [ExTRI, NTNU.Curated; PMID 12360479, 16118348, 16618413, 19136512, 20303354, 20351696, 21193454]
NFKB1+NFKB2 complex induces transcription of CDX2 [ExTRI, NTNU.Curated; PMID 12360479, 16118348, 16618413, 19136512, 20303354, 20351696, 21193454]
NFKB1+REL complex induces transcription of CDX2 [ExTRI, NTNU.Curated; PMID 12360479, 16118348, 16618413, 19136512, 20303354, 20351696, 21193454]
NFKB1+RELA complex induces transcription of CDX2 [ExTRI, NTNU.Curated; PMID 12360479, 16118348, 16618413, 19136512, 20303354, 20351696, 21193454]
NFKB1+RELB complex induces transcription of CDX2 [ExTRI, NTNU.Curated; PMID 12360479, 16118348, 16618413, 19136512, 20303354, 20351696, 21193454]
NFKB2 complex induces transcription of CDX2 [ExTRI, NTNU.Curated; PMID 12360479, 16118348, 16618413, 19136512, 20303354, 20351696, 21193454]
NFKB2+REL complex induces transcription of CDX2 [ExTRI, NTNU.Curated; PMID 12360479, 16118348, 16618413, 19136512, 20303354, 20351696, 21193454]
NFKB2+RELA complex induces transcription of CDX2 [ExTRI, NTNU.Curated; PMID 12360479, 16118348, 16618413, 19136512, 20303354, 20351696, 21193454]
NFKB2+RELB complex induces transcription of CDX2 [ExTRI, NTNU.Curated; PMID 12360479, 16118348, 16618413, 19136512, 20303354, 20351696, 21193454]
REL complex induces transcription of CDX2 [ExTRI, NTNU.Curated; PMID 12360479, 16118348, 16618413, 19136512, 20303354, 20351696, 21193454]
RELA complex induces transcription of CDX2 [ExTRI, NTNU.Curated; PMID 12360479, 16118348, 16618413, 19136512, 20303354, 20351696, 21193454]
RELA+RELB complex induces transcription of CDX2 [ExTRI, NTNU.Curated; PMID 12360479, 16118348, 16618413, 19136512, 20303354, 20351696, 21193454]
RELB complex induces transcription of CDX2 [ExTRI, NTNU.Curated; PMID 12360479, 16118348, 16618413, 19136512, 20303354, 20351696, 21193454]
REL+RELA complex induces transcription of CDX2 [ExTRI, NTNU.Curated; PMID 12360479, 16118348, 16618413, 19136512, 20303354, 20351696, 21193454]
REL+RELB complex induces transcription of CDX2 [ExTRI, NTNU.Curated; PMID 12360479, 16118348, 16618413, 19136512, 20303354, 20351696, 21193454]
POU2F1 (POU domain, class 2, transcription factor 1) induces transcription of CDX2 [DoRothEA-A, ExTRI, HTRI, HTRIdb, NTNU.Curated, TRRUST, DoRothEA confidence A; PMID 11278400, 16278805, 20637099, 20876643, 21051540]
FOSB+JUN complex induces transcription of CDX2 [ExTRI, NTNU.Curated; PMID 20351696, 24953186, 9926923]
FOSB+JUNB complex induces transcription of CDX2 [ExTRI, NTNU.Curated; PMID 20351696, 24953186, 9926923]
FOSB+JUND complex induces transcription of CDX2 [ExTRI, NTNU.Curated; PMID 20351696, 24953186, 9926923]
FOSL1+JUN complex induces transcription of CDX2 [ExTRI, NTNU.Curated; PMID 20351696, 24953186, 9926923]
FOSL1+JUNB complex induces transcription of CDX2 [ExTRI, NTNU.Curated; PMID 20351696, 24953186, 9926923]
FOSL1+JUND complex induces transcription of CDX2 [ExTRI, NTNU.Curated; PMID 20351696, 24953186, 9926923]
FOSL2+JUN complex induces transcription of CDX2 [ExTRI, NTNU.Curated; PMID 20351696, 24953186, 9926923]
FOSL2+JUNB complex induces transcription of CDX2 [ExTRI, NTNU.Curated; PMID 20351696, 24953186, 9926923]
FOSL2+JUND complex induces transcription of CDX2 [ExTRI, NTNU.Curated; PMID 20351696, 24953186, 9926923]
FOS+JUN complex induces transcription of CDX2 [ExTRI, NTNU.Curated; PMID 20351696, 24953186, 9926923]
FOS+JUNB complex induces transcription of CDX2 [ExTRI, NTNU.Curated; PMID 20351696, 24953186, 9926923]
FOS+JUND complex induces transcription of CDX2 [ExTRI, NTNU.Curated; PMID 20351696, 24953186, 9926923]
JUN complex induces transcription of CDX2 [ExTRI, NTNU.Curated; PMID 20351696, 24953186, 9926923]
JUN (Transcription factor Jun) induces transcription of CDX2 [ExTRI, NTNU.Curated; PMID 20351696, 24953186, 9926923]
JUNB complex induces transcription of CDX2 [ExTRI, NTNU.Curated; PMID 20351696, 24953186, 9926923]
JUNB+JUND complex induces transcription of CDX2 [ExTRI, NTNU.Curated; PMID 20351696, 24953186, 9926923]
JUND complex induces transcription of CDX2 [ExTRI, NTNU.Curated; PMID 20351696, 24953186, 9926923]
JUN+JUNB complex induces transcription of CDX2 [ExTRI, NTNU.Curated; PMID 20351696, 24953186, 9926923]
JUN+JUND complex induces transcription of CDX2 [ExTRI, NTNU.Curated; PMID 20351696, 24953186, 9926923]
NFKB1 (Nuclear factor NF-kappa-B p105 subunit) induces transcription of CDX2 [ExTRI, NTNU.Curated; PMID 12360479, 16618413, 20303354]
POU5F1 (POU domain, class 5, transcription factor 1) represses transcription of CDX2 [ExTRI, GEREDB, HOCOMOCO, NTNU.Curated, Pavlidis2021, SIGNOR, TRRUST, DoRothEA confidence A; PMID 14990861, 17068183, 23743205]
CDX1 (Homeobox protein CDX-1) represses transcription of CDX2 [GEREDB, NTNU.Curated; PMID 18372917, 22849325]
CDX2 (Homeobox protein CDX-2) induces transcription of CDX2 [ExTRI, IntAct, NTNU.Curated, DoRothEA confidence D; PMID 17468517, 22326557]
GATA6 (Transcription factor GATA-6) induces transcription of CDX2 [ExTRI, GEREDB, NTNU.Curated; PMID 18655789, 22986531]
HNF4A (Hepatocyte nuclear factor 4-alpha) induces transcription of CDX2 [ARACNe-GTEx, ExTRI, JASPAR, NTNU.Curated, PAZAR, DoRothEA confidence B; PMID 19761587, 22986531]
SOX2 (Transcription factor SOX-2) induces transcription of CDX2 [ExTRI, NTNU.Curated; PMID 20384793, 22902753]
TCF7L2 (Transcription factor 7-like 2) induces transcription of CDX2 [ExTRI, NTNU.Curated, Pavlidis2021; PMID 17468517, 18655789]
CTNNB1 (Catenin beta-1) induces transcription of CDX2 [NTNU.Curated; PMID 17468517]
FOS (Protein c-Fos) represses transcription of CDX2 [ExTRI, NTNU.Curated; PMID 9926923]
GATA2 (Endothelial transcription factor GATA-2) induces transcription of CDX2 [ExTRI, NTNU.Curated; PMID 21606631]
GATA3 (Trans-acting T-cell-specific transcription factor GATA-3) induces transcription of CDX2 [GEREDB, PAZAR, TRRUST, DoRothEA confidence A; PMID 19700764]
KLF4 (Krueppel-like factor 4) induces transcription of CDX2 [TRRUST, DoRothEA confidence D; PMID 23202735]
NANOG (Homeobox protein NANOG) represses transcription of CDX2 [ENCODE-proximal, HOCOMOCO, ReMap, SIGNOR, TRRUST, DoRothEA confidence A; PMID 15983365]
RELA (Transcription factor p65) represses transcription of CDX2 [ExTRI, NTNU.Curated; PMID 12360479]
SMAD1 (SMAD family member 1) induces transcription of CDX2 [ExTRI, NTNU.Curated; PMID 18498120]
SMAD2 (SMAD family member 2) represses transcription of CDX2 [NTNU.Curated; PMID 23649632]
SMAD4 (SMAD family member 4) induces transcription of CDX2 [ExTRI, NTNU.Curated; PMID 18498120]
SOX9 (Transcription factor SOX-9) represses transcription of CDX2 [ExTRI, GEREDB, NTNU.Curated, SIGNOR; PMID 15240568]
STAT3 (Signal transducer and activator of transcription 3) induces transcription of CDX2 [ExTRI, NTNU.Curated; PMID 24953186]
Transcription factors without a cited paper, each regulates transcription of CDX2: FOXM1 [TFe, DoRothEA confidence A]
hsa-miR-1200 targets the mRNA of CDX2 [miRTarBase; PMID 36076262]
hsa-miR-181a-5p targets the mRNA of CDX2 [miR2Disease, miRTarBase, miRecords; PMID 19585654]
hsa-miR-181b-5p targets the mRNA of CDX2 [miR2Disease, miRTarBase, miRecords; PMID 19585654]
hsa-miR-181c targets the mRNA of CDX2 [miR2Disease, miRTarBase, miRecords; PMID 19585654]
hsa-miR-424-5p targets the mRNA of CDX2 [miRTarBase; PMID 23801117]
hsa-miR-9 targets the mRNA of CDX2 [miRTarBase; PMID 21225631]
Small molecules without a cited paper, each acts on CDX2: 5386, 60953 [CancerDrugsDB]
Phosphorylation at Ser283 by CDK2 [HPRD, KEA, PhosphoSite, SIGNOR; PMID 16027724]; GSK3B [HPRD, KEA, PhosphoSite, SIGNOR; PMID 16027724]; MAPK14 [HPRD, KEA, PhosphoSite, SIGNOR; PMID 16027724]
Phosphorylation at Ser287 by CDK2 [HPRD, KEA, SIGNOR; PMID 16027724]; GSK3B [HPRD, KEA, SIGNOR; PMID 16027724]; MAPK14 [HPRD, KEA, SIGNOR; PMID 16027724]
Phosphorylation at Ser291 by CDK2 [HPRD, KEA, PhosphoSite, SIGNOR; PMID 16027724]; GSK3B [HPRD, KEA, PhosphoSite, SIGNOR; PMID 16027724]; MAPK14 [HPRD, KEA, PhosphoSite, SIGNOR; PMID 16027724]
Phosphorylation at Ser295 by CDK2 [HPRD, KEA, PhosphoSite, SIGNOR; PMID 16027724]; GSK3B [HPRD, KEA, PhosphoSite, SIGNOR; PMID 16027724]; MAPK14 [HPRD, KEA, PhosphoSite, SIGNOR; PMID 16027724]
Binding partners, no direction known: CDH16 [KEGG]; CDX2 [HINT, HPRD; PMID 28473536, 29638214, 7935448]; CSRP3 [KEGG]; MARCKSL1 [KEGG]

Intercellular roles and location: intracellular